RY796
Type: synthetic organic

Targets:
Kv2.1 [KCNB1] (gating inhibitor; pIC50 6.6; human; PMID 21948463)
Kv2.2 [KCNB2] (gating inhibitor; pIC50 7.1; human; PMID 21948463)